Klf14 (MGI:MGI:3577024)
Organism: Mus musculus
Type: Gene Ontology causal activity model

Annotated activities:
- Klf14 has DNA binding [PMID 15820306]
- Klf14 has chromatin binding; input Sphk1 [PMID 24759103]
- Klf14 acts causally upstream of or within positive regulation of transcription by RNA polymerase II [GO_REF:0000008]
- Klf14 acts causally upstream of or within positive regulation of transcription by RNA polymerase II (input Sphk1) [PMID 24759103]
- Klf14 acts causally upstream of or within positive regulation of sphingolipid mediated signaling pathway [PMID 24759103]
- Klf14 has transcription factor binding [PMID 24759103]